Pathway: spermidine biosynthesis
Organism: Thermotoga petrophila (strain ATCC BAA-488 / DSM 13995 / JCM 10881 / RKU-1)

Class: Amine and polyamine biosynthesis

Sub-pathway: spermidine from putrescine
Step 1 of 1: Polyamine aminopropyltransferase, gene speE (Tpet_0277), UniProt A5IJD3, EC 2.5.1.16
  S-adenosyl 3-(methylsulfanyl)propylamine + putrescine = S-methyl-5'-thioadenosine + spermidine + H(+) [RHEA:12721]
  Location: Cytoplasm
  Function: Catalyzes the irreversible transfer of a propylamine group from the amino donor S-adenosylmethioninamine (decarboxy-AdoMet) to putrescine (1,4-diaminobutane) to yield spermidine.
  Evidence for the pathway: by sequence model
